P2ry12 (MGI:MGI:1918089)
Organism: Mus musculus
Type: Gene Ontology causal activity model

Annotated activities:
- P2ry12 has G protein-coupled ADP receptor activity [PMID 11413167]
- P2ry12 has G protein-coupled adenosine receptor activity [PMID 11413167]
- P2ry12 acts causally upstream of or within obsolete cellular response to organic cyclic compound [PMID 23479225]
- P2ry12 acts causally upstream of or within positive regulation of monoatomic ion transport [PMID 15914557]
- P2ry12 acts causally upstream of or within platelet activation [PMID 11413167]
- P2ry12 acts causally upstream of or within adenylate cyclase-modulating G protein-coupled receptor signaling pathway [PMID 11413167]
Other statements:
- P2ry12 (located in plasma membrane) [PMID 11413167]